Reaction: (R)-carnitinyl-CoA = crotonobetainyl-CoA + H2O
Mass and charge balanced.
Compounds:
- (R)-carnitinyl-CoA (MNXM728470; chebi:60932), C28H46N8O18P3S, charge -3, SMILES CC(C)(COP(=O)([O-])OP(=O)([O-])OC[C@H]1O[C@@H](N2C=NC3=C2N=CN=C3N)[C@H](O)[C@@H]1OP(=O)([O-])[O-])[C@@H](O)C(=O)NCCC(=O)NCCSC(=O)C[C@@H](O)C[N+](C)(C)C
- crotonobetainyl-CoA (MNXM732837; chebi:60933), C28H44N8O17P3S, charge -3, SMILES CC(C)(COP(=O)([O-])OP(=O)([O-])OC[C@H]1O[C@@H](N2C=NC3=C2N=CN=C3N)[C@H](O)[C@@H]1OP(=O)([O-])[O-])[C@@H](O)C(=O)NCCC(=O)NCCSC(=O)/C=C/C[N+](C)(C)C
- H2O (WATER; mnx:WATER), H2O, charge 0, SMILES [H]O[H]

The same reaction in each source database:
- BiGG: Crotonobetainyl-CoA + H2O H2O = L-Carnitinyl-CoA
- KEGG: L-Carnitinyl-CoA <=> (E)-4-(Trimethylammonio)but-2-enoyl-CoA + H2O
- MetaCyc: (R)-carnitinyl-CoA <=> H2O + crotonobetainyl-CoA
- Rhea: (R)-carnitinyl-CoA = crotonobetainyl-CoA + H2O
- SABIO-RK: H2O + Crotonobetainyl-CoA = L-Carnitinyl-CoA
- ModelSEED: Carnitinyl-CoA = H2O + crotonobetainyl-CoA
- VMH: L-Carnitinyl-CoA => Water + crotonobetainyl-CoA

Names: Carnityl-CoA dehydratse; L-carnitinyl-CoA hydro-lyase [(E)-4-(trimethylammonio)but-2-enoyl-CoA-forming]; CARNDETRU-RXN.c; crotonobetainyl-CoA hydratase
EC numbers: 4.2.1.-; 4.2.1.149 (crotonobetainyl-CoA hydratase)
Source identifiers: BiGG CRNCDH, KEGG R10675, MetaCyc CARNDETRU-RXN, Rhea 28338, SABIO-RK 15548, ModelSEED rxn08258, VMH CRNCDH
MetaNetX MNXR151597
